# Magnesium oxybate
KEGG compound C22378

Properties:
* Formula: (C4H7O3)2. Mg
* Exact mass: 230.0641
* Mol weight: 230.50

Cross-references:
* CAS: 82316-98-1
* PubChem: 497619738
